Ortholog: scytalone dehydratase
KEGG ortholog K17740
Symbol: SCD1
EC: 4.2.1.94

## Functional classification
* KEGG Orthology (KO) > Not Included in Pathway or Brite > Unclassified: metabolism > Enzymes with EC numbers
* Enzymes > 4. Lyases > 4.2  Carbon-oxygen lyases > 4.2.1  Hydro-lyases > 4.2.1.94  scytalone dehydratase

## Cross-references
* GO: 0030411

## References
* Motoyama T et al. cDNA cloning, expression, and mutagenesis of scytalone dehydratase needed for pathogenicity of the rice blast fungus, Pyricularia oryzae. Biosci Biotechnol Biochem 62:564-6 (1998) PMID:9571787
* Wawrzak Z et al. High-resolution structures of scytalone dehydratase-inhibitor complexes crystallized at physiological pH. PMID:10382670
